Organism: Ehrlichia chaffeensis (strain ATCC CRL-10679 / Arkansas)

Sub-pathway: 5-amino-1-(5-phospho-D-ribosyl)imidazole-4-carboxamide from 5-amino-1-(5-phospho-D-ribosyl)imidazole-4-carboxylate
Step 1 of 2: Phosphoribosylaminoimidazole-succinocarboxamide synthase, gene purC (ECH_0290), UniProt Q2GHH2, EC 6.3.2.6
  5-amino-1-(5-phospho-D-ribosyl)imidazole-4-carboxylate + L-aspartate + ATP = (2S)-2-[5-amino-1-(5-phospho-beta-D-ribosyl)imidazole-4-carboxamido]succinate + ADP + phosphate + 2 H(+) [RHEA:22628]
  Evidence for the pathway: by sequence model

Pathway: IMP biosynthesis via de novo pathway (purine metabolism) in Ehrlichia chaffeensis (strain ATCC CRL-10679 / Arkansas).
